zranb1b (ZFIN:ZDB-GENE-061110-94)
Organism: Danio rerio
Type: Gene Ontology causal activity model

Annotated activities:
- zranb1b acts causally upstream of or within brain development [genetic interaction: PMID 25533962]
- zranb1b acts causally upstream of or within central nervous system morphogenesis [mutant phenotype: PMID 20040115]